MNXR164450: reaction in the MetaNetX namespace

Reaction: L-aspartic acid residue (MNXM12780) + 2 H(+) (MNXM1) + phosphate (MNXM9) = 4-phospho-L-aspartic acid residue (MNXM164488) + H2O (WATER)
Mass and charge balanced.
EC numbers: 3.1.3

The same reaction in each source database:
- MetaCyc RXN-19780: a [protein]-phospho-L-aspartate + H2O => a [protein]-L-aspartate + phosphate + H+
